Reaction: a reduced two electron carrier + 2-Oxo-carboxylates + NH4(+) = D-Amino-Acids + Acceptor + H2O
Not balanced or not checked.
Compounds:
- a reduced two electron carrier (MNXM36; metacycM:Donor-H2), H4*, charge 0, SMILES [H][*]([H])([H])[H]
- 2-Oxo-carboxylates (MNXM481104; seedM:cpd21904), C2O3*, charge -1, SMILES [*]C(=O)C(=O)[O-]
- NH4(+) (MNXM729302; chebi:28938), H4N, charge 1, SMILES [H][N+]([H])([H])[H]
- D-Amino-Acids (MNXM507461; seedM:cpd26810), C2H4NO2*, charge 0, SMILES [*][C@@H]([NH3+])C(=O)[O-]
- Acceptor (MNXM8975; keggC:C00028)
- H2O (WATER; mnx:WATER), H2O, charge 0, SMILES [H]O[H]

The same reaction in each source database:
- ModelSEED: H2O + Acceptor + D-Amino-Acids = NH3 + H+ + 2-Oxo-carboxylates + Donor-H2

Names: D-amino-acid:(acceptor) oxidoreductase (deaminating); D-amino-acid dehydrogenase; D-amino-acid:acceptor oxidoreductase (deaminating); DAADEHYDROG-RXN.c
EC numbers: 1.4.99.1 (Transferred entry: 1.4.99.6)
Source identifiers: ModelSEED rxn19383
MetaNetX MNXR175394
